Relations of Homo sapiens KRTAP15-1 in Comparative Toxicogenomics Database, through Pathway Commons
Gene-to-gene relations here were derived automatically, often by joining two papers through a shared chemical. They need not mean that one gene acts on the other.

KRTAP15-1 is affected by CGP 52608 [PMID 28238834]; benzo[a]pyrene [PMID 27901495]; polychlorobiphenyl [PMID 21334430].
KRTAP15-1 is in a complex with RORA.